The lignin biosynthetic pathway in cucumber
Molecular and Biochemical Basis for Stress-Induced Accumulation of Free and Bound p-Coumaraldehyde in Cucumber. Marina Varbanova, et al. Plant Physiol. 2011 Nov;157(3):1056-1066. PMC3252134, F1

The lignin biosynthetic pathway in cucumber. PAL, Phe ammonia-lyase; 4CL, 4-coumarate:CoA ligase; CCoAOMT, caffeoyl-CoA O-methyltransferase; F5H, ferulate-5-hydroxylase; COMT, caffeate O-methyltransferase; POD, peroxidase. Major known in vivo pathways are shown with the enzymes in black lettering with black arrows. Pathways that may have been demonstrated in vitro or in vivo, but that are not considered to be primary pathways, are shown in gray. (Adapted from .)
